EC 3.5.1.33: N-acetylglucosamine deacetylase (BRENDA)
Reaction: N-acetyl-D-glucosamine + H2O = D-glucosamine + acetate
Class: Hydrolases > Acting on carbon-nitrogen bonds, other than peptide bonds > In linear amides
Synonyms: acetylaminodeoxyglucose acetylhydrolase, Dacph, glucosaminyl N-deacetylase, Lmo0415, N-acetyl-D-glucosaminyl N-deacetylase, ND, Pgd, pgdA, Ph-Dac, PH0499, Tk-Dac, TK1764
KEGG pathways: Amino sugar and nucleotide sugar metabolism
MetaCyc pathways: chitin degradation I (archaea)

Roseman, S. Glucosamine metabolism. N-acetylglucosamine deacetylase (1957), J. Biol. Chem., 226, 115-124.
Organisms: Clostridium cadaveris, Enterococcus faecalis, Saccharomyces cerevisiae, Escherichia coli, Escherichia coli B / ATCC 11303
Protein: B; ATCC 4157; stain K-12 [Escherichia coli]; B [Escherichia coli B / ATCC 11303]
Natural substrates and products: N-acetyl-D-glucosamine + H2O -> D-glucosamine + acetate [Escherichia coli, Escherichia coli B / ATCC 11303]
Substrates and products: N-acetyl-D-galactosamine + H2O -> galactosamine + acetate [Escherichia coli, Escherichia coli B / ATCC 11303]; N-acetyl-D-glucosamine + H2O -> D-glucosamine + acetate [Saccharomyces cerevisiae, Enterococcus faecalis, Clostridium cadaveris]
Inhibitors (-): EDTA [Escherichia coli]
KM: 120 mM for N-acetyl-D-glucosamine [Escherichia coli]
pH optimum: 8-8.5 [Escherichia coli]
pH range: 6-9.5 (pH 6: 5% of maximal activity, pH 9.5: 10% of maximal activity) [Escherichia coli]
Storage: 1°C, 4 h, complete loss of activity [Escherichia coli]

Unger, E.; Pettersson, I.; Eriksson, U.J.; Lindahl, U.; Kjellen, L. Decreased activity of the heparan sulfate-modifying enzyme glucosaminyl N-deacetylase in hepatocytes from streptozotocin-diabetic rats (1991), J. Biol. Chem., 266, 8671-8674.
Organisms: Rattus norvegicus
Source tissue: mastocytoma cell
Organism: female Sprague-Dawley rat of the U and H substrain

Yamano, N.; Fujishima, S.; Miwatani, R.; Yuku, F.; Tanaka, R.; Arita, M. Production of N-acetylglucosamine deacetylase by Vibrio cholerae non-O1 (1994), Biosci. Biotechnol. Biochem., 58, 193-195.
Organisms: Vibrio cholerae serotype O1, Vibrio cholerae serotype O1 non-O1 1148A
Protein: non-O1 1148A [Vibrio cholerae serotype O1, Vibrio cholerae serotype O1 non-O1 1148A]
Substrates and products: N-acetyl-D-galactosamine + H2O -> galactosamine + acetate [Vibrio cholerae serotype O1, Vibrio cholerae serotype O1 non-O1 1148A]; N-acetyl-D-glucosamine + H2O -> D-glucosamine + acetate [Vibrio cholerae serotype O1, Vibrio cholerae serotype O1 non-O1 1148A]
Purification: partial [Vibrio cholerae serotype O1]

Cheung, W.F.; Eriksson, I.; Kusche-Gulberg, M.; Lindahl, U.; Kjellen, L. Expression of mouse mastocytoma glucosaminyl N-deacetylase/N-sulfotransferase in human kidney 293 cells results in increased N-sulfation of heparan sulfate (1996), Biochemistry, 35, 5250-5256.
Organisms: Mus musculus
Source tissue: mastocytoma cell
Cloning: expression of a combined glucosaminyl N-deacetylase/N-sulfotransferase in human kidney cell line 293

Oturai, P.; Deckert, M.; Rolin, B.; Jensen, T.; Kofoed-Enevoldsen, A. Glucosaminyl N-deacetylase mRNA expression in diabetic rats (1999), Exp. Clin. Endocrinol. Diabetes, 107, 453-456.
Organisms: Rattus norvegicus
Cloning: expression analysis through RT-PCR
Organism: male Sprague-Dawley rat

Vollmer, W.; Tomasz, A. The pgdA gene encodes for a peptidoglucan N-acetylglucosamine deacetylase in Streptococcus pneumoniae (2000), J. Biol. Chem., 27, 20496-20501.
Organisms: Streptococcus pneumoniae, Streptococcus pneumoniae R36A
Protein: R36A [Streptococcus pneumoniae, Streptococcus pneumoniae R36A]
Molecular weight: 52700 Da (calculation from sequence of DNA) [Streptococcus pneumoniae]

Vollmer, W.; Tomasz, A. Peptidoglycan N-acetylglucosamine deacetylase, a putative virulence factor in Streptococcus pneumoniae (2002), Infect. Immun., 70, 7176-7178.
Organisms: Streptococcus pneumoniae
Variants: nonfunctional enzyme mutant, hypersensitive to exogenous lysozymem reduced virulence
Application: medicine (nonfunctional enzyme mutant, reduced virulence in intraperitoneal mouse model)

Rae, C.S.; Geissler, A.; Adamson, P.C.; Portnoy, D.A. Mutations of the Listeria monocytogenes peptidoglycan N-deacetylase and O-acetylase result in enhanced lysozyme sensitivity, bacteriolysis, and hyperinduction of innate immune pathways (2011), Infect. Immun., 79, 3596-3606.
Organisms: Listeria monocytogenes
Substrates and products: N-acetyl-D-glucosamine + H2O -> D-glucosamine + acetate
Function: malfunction (in bone-marrow derived macrophages, N-acetylglucosamine deacetylase and O-acetylmuramic acid transferase double-deficient mutants demonstrate intracellular growth defects and increased induction of cytokine transcriptional responses that emanated from a phagosome and the cytosol. N-acetylglucosamine deacetylase deficient Listeria monocytogenes bacteria are sensitive to 0.05 mg/ml lysozyme, undergo increased bacteriolysis in the macrophage cytosol, induce AIM2-dependent pyroptosis and increased vacuolar and cytosolic cytokine signaling, demonstrate intracellular growth defects that are rescued in the absence of lysozyme M and in vivo defects that are not rescued in the absence of lysozyme M)
Names used: Lmo0415; Pgd

Watterlot, L.; Meyrand, M.; Gaide, N.; Kharrat, P.; Blugeon, S.; Gratadoux, J.J.; Flores, M.J.; Langella, P.; Chapot-Chartier, M.P.; Bermudez-Humaran, L.G. Variations of N-acetylation level of peptidoglycan do not influence persistence of Lactococcus lactis in the gastrointestinal tract (2010), Int. J. Food Microbiol., 144, 29-34.
Organisms: Lactococcus lactis, Lactococcus lactis JIM7049
Natural substrates and products: N-acetyl-D-glucosamine + H2O -> D-glucosamine + acetate [Lactococcus lactis, Lactococcus lactis JIM7049]
Function: malfunction (inactivation of the N-acetylglucosamine deacetylase gene leads to fully acetylated peptidoglycan, resulting in a lysozyme-sensitive phenotype) [Lactococcus lactis]; physiological function (N-acetylglucosamine deacetylase gene overexpression leads to an increased degree of peptidoglycan deacetylation, resulting in a lysozyme-resistant phenotype. N-Acetylglucosamine deacetylase does not confer any advantage in the persistence of Lactococcus lactis in the gastrointestinal tract and its ability to enhance host immune responses induced by delivered antigen in situ) [Lactococcus lactis]
Names used: pgdA [Lactococcus lactis]

Tanaka, T.; Fukui, T.; Fujiwara, S.; Atomi, H.; Imanaka, T. Concerted action of diacetylchitobiose deacetylase and exo-beta-D-glucosaminidase in a novel chitinolytic pathway in the hyperthermophilic archaeon Thermococcus kodakaraensis KOD1 (2004), J. Biol. Chem., 279, 30021-30027.
Organisms: Thermococcus kodakarensis
Protein: dac (Q6F4N1)
Natural substrates and products: N-acetyl-D-glucosamine + H2O -> D-glucosamine + acetate (the enzyme is probably involved in archaeal chitin catabolic pathway)
Substrates and products: N-acetyl-D-glucosamine + H2O -> D-glucosamine + acetate
KM: 127 mM for N-acetyl-D-glucosamine (pH 8.5, 75°C)
kcat/KM: 0.53 mM-1 s-1 for N-acetyl-D-glucosamine (pH 8.5, 75°C)
Expression: up-regulated (the transcription is specifically induced by N,N'-diacetylchitobiose, suggesting the function of this gene in chitin catabolism in vivo. N-acetyl-D-glucosamine can not act as an inducer)
Localisation: cytoplasm
Subunits: homohexamer (6 * 30000, SDS-PAGE)
Molecular weight: 30000 Da (6 * 30000, SDS-PAGE); 160000 Da (gel filtration)
pH optimum: 8 (assay at); 8.5
Temperature optimum: 70 °C (assay at); 75 °C
Cloning: expression in Escherichia coli
Names used: Tk-Dac; TK1764 (locus name)

Mine, S.; Ikegami, T.; Kawasaki, K.; Nakamura, T.; Uegaki, K. Expression, refolding, and purification of active diacetylchitobiose deacetylase from Pyrococcus horikoshii (2012), Protein Expr. Purif., 84, 265-269.
Organisms: Pyrococcus horikoshii, Pyrococcus horikoshii DSM 12428
Protein: PH0499 (O58235) [Pyrococcus horikoshii, Pyrococcus horikoshii DSM 12428]
Natural substrates and products: N-acetyl-D-glucosamine + H2O -> D-glucosamine + acetate (the enzyme is involved in chitin catabolic pathway) [Pyrococcus horikoshii, Pyrococcus horikoshii DSM 12428]
Substrates and products: N-acetyl-D-glucosamine + H2O -> D-glucosamine + acetate [Pyrococcus horikoshii, Pyrococcus horikoshii DSM 12428]
Subunits: homohexamer (6 * 31595, calculated from sequence) [Pyrococcus horikoshii]
Molecular weight: 31595 Da (6 * 31595, calculated from sequence) [Pyrococcus horikoshii]; 174000 Da (gel filtration) [Pyrococcus horikoshii]
Cloning: overexpressed as inclusion bodies in Escherichia coli Rosetta (DE3) pLys. The insoluble inclusion body is solubilized and reactivated through a refolding procedure [Pyrococcus horikoshii]
Names used: Ph-Dac [Pyrococcus horikoshii]; PH0499 (locus name) [Pyrococcus horikoshii]

Liu, B.; Ni, J.F.; Shen, Y.L. Cloning, expression and biochemical characterization of a novel diacetylchitobiose deacetylase from the hyperthermophilic archaeon Pyrococcus horikoshii (2006), Wei Sheng Wu Xue Bao, 46, 255-258.
Organisms: Pyrococcus horikoshii, Pyrococcus horikoshii DSM 12428
Protein: PH0499 (O58235) [Pyrococcus horikoshii, Pyrococcus horikoshii DSM 12428]
Natural substrates and products: N-acetyl-D-glucosamine + H2O -> D-glucosamine + acetate (the enzyme is involved in chitin catabolic pathway) [Pyrococcus horikoshii, Pyrococcus horikoshii DSM 12428]
Substrates and products: N-acetyl-D-glucosamine + H2O -> D-glucosamine + acetate [Pyrococcus horikoshii, Pyrococcus horikoshii DSM 12428]
Subunits: x * 31600, SDS-PAGE [Pyrococcus horikoshii]
Molecular weight: 31600 Da (x * 31600, SDS-PAGE) [Pyrococcus horikoshii]
Names used: Dacph [Pyrococcus horikoshii]; PH0499 (locus name) [Pyrococcus horikoshii]